Curated lipid reactions of one Homo sapiens enzyme (SwissLipids):

1. 15-oxoprostaglandin E1 + NADPH + H(+) => 13,14-dihydro-15-oxo-prostaglandin E1 + NADP(+) (RHEA:50586)
2. 15-oxoprostaglandin E2 + NADPH + H(+) => 13,14-dihydro-15-oxo-prostaglandin E2 + NADP(+) (RHEA:11914)
3. 15-oxoprostaglandin F1alpha + NADPH + H(+) => 13,14-dihydro-15-oxo-prostaglandin F1alpha + NADP(+) (RHEA:50594)
4. 15-oxoprostaglandin F2alpha + NADPH + H(+) => 13,14-dihydro-15-oxo-PGF2alpha + NADP(+) (RHEA:50590)
5. (2E)-decenal + NADPH + H(+) => decanal + NADP(+) (RHEA:50614)
6. (3E)-nonen-2-one + NADPH + H(+) => nonan-2-one + NADP(+) (RHEA:50618)
7. (E)-hex-2-enal + NADPH + H(+) => hexanal + NADP(+) (RHEA:50778)
8. (2E)-octenal + NADPH + H(+) => octanal + NADP(+) (RHEA:50782)
9. (2E)-dodecenal + NADPH + H(+) => dodecanal + NADP(+) (RHEA:50786)
10. (E)-pent-3-en-2-one + NADPH + H(+) => pentan-2-one + NADP(+) (RHEA:50790)

Name of this entry: PTGR1 (Prostaglandin reductase 1, Q14914), Homo sapiens.